MNXR190856: Cytidine deaminase

Reaction: uridine + NH4(+) = cytidine + H(+) + H2O
Mass and charge balanced.
Compounds:
- uridine (MNXM1103104; chebi:16704), C9H12N2O6, charge 0, SMILES O=C1C=CN([C@@H]2O[C@H](CO)[C@@H](O)[C@H]2O)C(=O)N1
- NH4(+) (MNXM729302; chebi:28938), H4N, charge 1, SMILES [H][N+]([H])([H])[H]
- cytidine (MNXM1363925; chebi:17562), C9H13N3O5, charge 0, SMILES NC1=NC(=O)N([C@@H]2O[C@H](CO)[C@@H](O)[C@H]2O)C=C1
- H(+) (MNXM1; mnx:PROTON), H, charge 1, SMILES [H+]
- H2O (WATER; mnx:WATER), H2O, charge 0, SMILES [H]O[H]
EC numbers: 3.5.4.5 (cytidine deaminase)

The same reaction in each source database:
- BiGG CYTD (Cytidine deaminase): Ammonium + Uridine = Cytidine + H+ + H2O H2O
- BiGG CYTDn (Cytidine deaminase, nuclear): Ammonium + Uridine = H2O H2O + H+ + Cytidine
- KEGG R01878 (cytidine aminohydrolase): Cytidine + H2O <=> Uridine + Ammonia
- MetaCyc CYTIDEAM2-RXN: H+ + H2O + cytidine => uridine + ammonium
- Rhea 16069: cytidine + H2O + H(+) = uridine + NH4(+)
- SABIO-RK 89: H2O + Cytidine = NH3 + Uridine
- ModelSEED rxn01368 (Cytidine aminohydrolase; Cytidine deaminase; R01878; cytidine aminohydrolase; cytidine deaminase; cytosine nucleoside deaminase): H2O + H+ + Cytidine = NH3 + Uridine
- ModelSEED rxn30003 (cytidine deaminase; CYTD; Cytidine aminohydrolase; Cytidine deaminase; cytidine aminohydrolase; cytosine nucleoside deaminase): H2O + H+ + Cytidine = NH3 + Uridine
- ModelSEED rxn33463 (Cytidine deaminase; Cytidine aminohydrolase; cytidine aminohydrolase; cytidine deaminase; cytosine nucleoside deaminase; rxn232_p): H2O + H+ + Cytidine = NH3 + Uridine
- VMH CYTD: Water + h + Cytidine => Ammonium + Uridine
- VMH CYTDn: Water + h + Cytidine => Ammonium + Uridine
